A compound

## Properties
Formula: C45H54N4O17
Exact mass: 922.3484
Mol weight: 922.92

## Reactions
S-Adenosyl-L-methionine + Precorrin 4 <=> S-Adenosyl-L-homocysteine + this compound (R05181, EC 2.1.1.133)
Precorrin 6X + Acetate + S-Adenosyl-L-homocysteine <=> this compound + S-Adenosyl-L-methionine + H2O (R05219, EC 2.1.1.152)

## Pathways
Porphyrin metabolism (map00860)
Metabolic pathways (map01100)
Biosynthesis of cofactors (map01240)

## Modules
Cobalamin biosynthesis, aerobic, uroporphyrinogen III => precorrin 2 => cobyrinate a,c-diamide (M00925)

The compound described above: Precorrin 5
KEGG compound C06416

## Cross-references
PubChem: 8651
ChEBI: 27630
J-GLOBAL: J2.763.198C
